Type: protein
Organism: Homo sapiens

Targets:
- [this protein] up-regulates the activity of F12 by cleavage at Arg353. PMID 28966616
- [this protein] up-regulates the activity of HGF by cleavage at Arg424, Arg494. PMID 12372819
- [this protein] up-regulates the activity of KNG1 by cleavage at Arg389, Arg381; regulator modified by cleavage:Arg390. PMID 28966616
- [this protein] up-regulates the activity of MST1 by cleavage at Arg483. PMID 10068459

Regulator: KLKB1
Identifier: P03952
Protein name: Plasma kallikrein